Regulated entity: RTKs
Type: protein family
Organism: Homo sapiens
Identifier: SIGNOR-PF38
Members: MUSK, EGFR, ERBB2, NTRK1, INSR, CSF1R, RET, IGF1R, MET, ROS1, PDGFRB, KIT, FGFR1, INSRR, PDGFRA, FLT1, EPHA1, FGFR2, ERBB3, FGFR4, FGFR3, EPHA2, EPHA3, EPHA8, EPHB2, LTK, AXL, RYK, TIE1, FLT4, KDR, FLT3, EPHB3, EPHA5, EPHB4, EPHB1, EPHA4, ROR1, ROR2, TEK, MST1R, TYRO3, DDR1, MERTK, PTK7, ERBB4, EPHA7, NTRK3, NTRK2, DDR2, AATK, LMTK2, EPHA6, ALK

Curated causal relations that act on it:
GFs (stimulus) up-regulates RTKs (protein family).
  Evidence (PMID 17306385; Homo sapiens): Multiple growth- and differentiation-inducing polypeptide factors bind to and activate transmembrane receptors tyrosine kinases (RTKs), to instigate a plethora of biochemical cascades culminating in regulation of cell fate.

GF (protein family: EREG, ANGPT2, FGF10, FGF16, VEGFD, EFNA2, FGF17, FGF18, FGF19, PDGFB, EGF, TGFA, NGF, INS, IGF2, PDGFA, IGF1, FGF1, FGF4, FGF2, CSF1, FGF6, FGF3, FGF5, HGF, AREG, VEGFA, NTF3, EFNA1, KITLG, FGF7, BDNF, FGF9, NTF4, PGF, VEGFB, VEGFC, FLT3LG, EFNA3, EFNA4, EFNA5, FGF8, ANGPT1, PDGFD, FGF23, FGF22, FGF20, PDGFC, FGF21, ANGPT4) up-regulates the activity of RTKs (protein family) by binding.
  Evidence (PMID 17306385; Homo sapiens): Multiple growth- and differentiation-inducing polypeptide factors bind to and activate transmembrane receptors tyrosine kinases (RTKs), to instigate a plethora of biochemical cascades culminating in regulation of cell fate.

pazopanib hydrochloride (chemical) down-regulates the activity of RTKs (protein family) by chemical inhibition.
  Evidence (PMID 17620431; in vitro): The present study describes an orally bioavailable, ATP-competitive, multitargeted kinase inhibitor, pazopanib (GW786034), and the drug concentration requirement for maximal in vivo activity. Pazopanib is a low nanomolar inhibitor of VEGFR, PDGFR, and c-Kit tyrosine kinases. Pazopanib inhibition of a number of kinases outside of the VEGFR family was also determined. These included Abl1; Akt3; activin-like kinase 6; cyclin-dependent kinase 1/cyclin A; cyclin-dependent kinase 2/cyclin A; c-fms; c-Kit; epidermal growth factor receptor; ErbB2; ErbB4; EphB4; focal adhesion kinase; FGF receptors (FGFR) 1, 2, and 3; Flt-3; glycogen synthase kinase 3; insulin-like growth factor type I receptor; insulin receptor; interleukin-2–inducible T-cell kinase; c-jun NH2-terminal kinases 1, 2, and 3; lymphocyte-specific protein tyrosine kinase (murine); Met; p38α; PDGFRα and PDGFRβ; protein kinase C-β1 and -β2; polo-like kinases 1 and 3; Ret; Src; Syk; Tie-2; and Wee1. All assays were conducted using purified, recombinantly expressed catalytic domains of the kinases.

regorafenib (chemical) down-regulates the activity of RTKs (protein family) by chemical inhibition.
  Evidence (PMID 24756792; Homo sapiens): In biochemical in vitro or cell-based assays, Regorafenib or its major human active metabolites M-2 and M-5 inhibited the activity of RET,VEGFR 1-3, KIT, PDGFR-alpha, PDGFR-beta, FGFR1, FGFR2, TIE2, DDR2, TrkA, Eph2A, RAF-1, BRAF, BRAFV600E, SAPK2, PTK5, and Abl at concentrations that can be achieved clinically.
  Evidence (PMID 26254357; Homo sapiens): A novel multi-kinase inhibitor, regorafenib (Figure 1), inhibits vascular endothelial growth factor receptor (VEGFR) 1, VEGFR2, and VEGFR3, that play key roles in angiogenesis, and fibroblast growth factor receptor (FGFR) 1, platelet-derived growth factor receptor-β (PDGFR-β), tyrosine kinase with immunoglobulin and epidermal growth factor homology domain 2 (TIE2) and the mutant oncogenic kinase KIT, RET, B-RAF

sorafenib tosylate (chemical) down-regulates the activity of RTKs (protein family) by chemical inhibition.
  Evidence (PMID 16757355; in vitro): Further characterization of sorafenib revealed that this molecule was a multikinase inhibitor that targeted the vascular endothelial growth factor receptor family (VEGFR-2 and VEGFR-3) and platelet-derived growth factor receptor family (PDGFR-beta and Kit), which play key roles in tumor progression and angiogenesis. The in vitro and cellular profile of sorafenib is summarized in Table I.